Pathway figure: Indirect Stimulation of Human VG2VD2 T cells Through Alterations in Isoprenoid Metabolism
Paper: Indirect Stimulation of Human Vγ2Vδ2 T cells Through Alterations in Isoprenoid Metabolism. Hong Wang, et al. J Immunol. ;187(10):5099-5113. PMC3326638, F1

Caption: HMG-CoA reductase is the rate-controlling enzyme in the mevalonate pathway and is subject to feedback regulation by downstream products. It is also inhibited by statins. FPP synthase converts IPP and DMAPP to GPP and FPP intermediates and is inhibited by aminobisphosphonates and alkylamines. Loss of FPP and GGPP leads to the loss of membrane anchoring of signaling proteins causing signaling defects and, in some cases, apoptosis.
